AMP biosynthesis via salvage pathway in Ralstonia nicotianae (strain ATCC BAA-1114 / GMI1000) (Ralstonia solanacearum)

Class: Purine metabolism

Sub-pathway: AMP from ADP
Step 1 of 1: Adenylate kinase, gene adk (RSc2533), UniProt Q8XWE1, EC 2.7.4.3
  AMP + ATP = 2 ADP [RHEA:12973]
  Location: Cytoplasm
  Evidence for the pathway: by sequence model

Sub-pathway: AMP from adenine
Step 1 of 1: Adenine phosphoribosyltransferase, gene apt (RSc0417), UniProt Q8Y2B9, EC 2.4.2.7
  AMP + diphosphate = 5-phospho-alpha-D-ribose 1-diphosphate + adenine [RHEA:16609]
  Location: Cytoplasm
  Evidence for the pathway: by sequence model
